Text mining of the figure suggests these Homo sapiens genes: RSPO1, CTNNB1, FGF9, NANOS2

Caption: Male and female fetal germ cells have acquired independent mechanisms to regulate their differentiation. In the fetal testis, Mvh is required to promote germ cell proliferation. FGF9 secreted by Sertoli cells promotes germ cell survival and may inhibit entry into meiosis. Then Nanos2 promotes differentiation into gonocytes and meiosis inhibition. RSPO1 has been shown to be a secreted activator of β-catenin. In fetal ovary, RSPO1/β-catenin signalling pathway promotes germ cell proliferation. Then, in addition to the retinoic acid (RA) signaling pathway, RSPO1 contributes in meiosis entry as a parallel pathway (indicated by the presence of two parallel arrows). RSPO1 promotes Stra8 expression and subsequently meiosis initiation. Although we showed that RSPO1 is a direct activator of β-catenin in XX germ cells suggesting that RSPO1 is also acting via β-catenin in this developmental process, the direct inactivation of β-catenin in XX germ cells remains to be done. Yellow-filled circles: undifferentiated germ cells; blue-filled and pink-filled circles: respectively male and female germ cells at the differentiating stage. RA: Retinoic Acid.
Paper: RSPO1/β-Catenin Signaling Pathway Regulates Oogonia Differentiation and Entry into Meiosis in the Mouse Fetal Ovary. Anne-Amandine Chassot, et al. PLoS One. 2011;6(10):e25641. PMC3185015, F9
Pathway figure: RSPO1/Beta-Catenin Signaling Pathway Regulates Oogonia Differentiation and Entry into Meiosis in the Mouse Fetal Ovary
